L-leucine biosynthesis in Burkholderia pseudomallei (strain K96243)

Class: Amino-acid biosynthesis

Sub-pathway: L-leucine from 3-methyl-2-oxobutanoate
Step 1 of 4: 2-isopropylmalate synthase, gene leuA (BPSL1201), UniProt Q63VP3, EC 2.3.3.13
  3-methyl-2-oxobutanoate + acetyl-CoA + H2O = (2S)-2-isopropylmalate + CoA + H(+) [RHEA:21524]
  Cofactors: Mn(2+)
  Location: Cytoplasm
  Evidence for the pathway: by sequence model
Step 2 of 4: 3-isopropylmalate dehydratase large subunit, gene leuC (BPSS1707), UniProt Q63JK9, EC 4.2.1.33
  (2R,3S)-3-isopropylmalate = (2S)-2-isopropylmalate [RHEA:32287]
  Cofactors: [4Fe-4S] cluster
  Evidence for the pathway: by sequence model
Step 2 of 4: 3-isopropylmalate dehydratase small subunit, gene leuD (BPSS1706), UniProt Q63JL1, EC 4.2.1.33
  (2R,3S)-3-isopropylmalate = (2S)-2-isopropylmalate [RHEA:32287]
  Evidence for the pathway: by sequence model
Step 3 of 4: 3-isopropylmalate dehydrogenase, gene leuB (BPSS1705), UniProt Q63JL2, EC 1.1.1.85
  (2R,3S)-3-isopropylmalate + NAD(+) = 4-methyl-2-oxopentanoate + CO2 + NADH [RHEA:32271]
  Cofactors: Mg(2+), Mn(2+)
  Location: Cytoplasm
  Function: Catalyzes the oxidation of 3-carboxy-2-hydroxy-4-methylpentanoate (3-isopropylmalate) to 3-carboxy-4-methyl-2-oxopentanoate. The product decarboxylates to 4-methyl-2 oxopentanoate.
  Evidence for the pathway: by sequence model
